PEP-dependent transporter in an organism that the file does not name
Subsystem of Published model iMP429_fixed, a genome-scale metabolic model of an organism that the file does not name. It holds 1 reaction and 2 genes.
The model file names no subsystems; reactions are grouped by the subsystem or pathway that their identifiers have in BiGG, VMH, KEGG or MetaCyc, so a group may be only a fragment of its pathway.

1. D sorbitol transport via PEPPyr PTS (SBTpts)
   Phosphoenolpyruvate [cytosol] + D-Sorbitol [extracellular space] → pyruvate [cytosol] + D-Sorbitol 6-phosphate [cytosol]
   Genes: stu1265 and stu1264